CST2 (cystatin SA)
Signalling relations curated in SPIKE. Organism: Homo sapiens.

- Interacts with: ATXN1 (Y2H) [PMID 17145710]